Organism: Leptospira borgpetersenii serovar Hardjo-bovis (strain L550)

Member: NADPH-dependent 7-cyano-7-deazaguanine reductase, gene queF (LBL_1360), UniProt Q051Z3, EC 1.7.1.13
  7-aminomethyl-7-carbaguanine + 2 NADP(+) = 7-cyano-7-carbaguanine + 2 NADPH + 3 H(+) [RHEA:13409]
  Location: Cytoplasm
  Function: Catalyzes the NADPH-dependent reduction of 7-cyano-7-deazaguanine (preQ0) to 7-aminomethyl-7-deazaguanine (preQ1).
  Evidence for the pathway: by sequence model
Member: Queuine tRNA-ribosyltransferase, gene tgt (LBL_2244), UniProt Q04Z48, EC 2.4.2.29
  7-aminomethyl-7-carbaguanine + guanosine(34) in tRNA = 7-aminomethyl-7-carbaguanosine(34) in tRNA + guanine [RHEA:24104]
  Cofactors: Zn(2+)
  Function: Catalyzes the base-exchange of a guanine (G) residue with the queuine precursor 7-aminomethyl-7-deazaguanine (PreQ1) at position 34 (anticodon wobble position) in tRNAs with GU(N) anticodons (tRNA-Asp, -Asn, -His and -Tyr). Catalysis occurs through a double-displacement mechanism. The nucleophile active site attacks the C1' of nucleotide 34 to detach the guanine base from the RNA, forming a covalent enzyme-RNA intermediate. The proton acceptor active site deprotonates the incoming PreQ1, allowing a nucleophilic attack on the C1' of the ribose to form the product. After dissociation, two additional enzymatic reactions on the tRNA convert PreQ1 to queuine (Q), resulting in the hypermodified nucleoside queuosine (7-(((4,5-cis-dihydroxy-2-cyclopenten-1-yl)amino)methyl)-7-deazaguanosine).
  Evidence for the pathway: by sequence model

Pathway: tRNA-queuosine biosynthesis (trna modification) in Leptospira borgpetersenii serovar Hardjo-bovis (strain L550).
